# superpathway of L-serine and glycine biosynthesis I (SER-GLYSYN-PWY)

Organism: Pseudomonas aeruginosa PAO1
Source: PAMDB

## Proteins
D-3-phosphoglycerate dehydrogenase (serA, PA0316); Phosphoserine aminotransferase (serC, PA3167); serine hydroxymethyltransferase (glyA1, PA5415); Serine hydroxymethyltransferase (glyA, PA4602); serine hydroxymethyltransferase (glyA2, PA2444)

## Metabolites
Hydrogen ion; Water; NADH; NAD+; phosphate; Glycine; L-Serine; alpha-Ketoglutarate; 3-phospho-D-glycerate; L-glutamate; 3-phospho-hydroxypyruvate; 3-phospho-L-serine